Reaction catalysed:
- D-arginine + A + H2O = 5-guanidino-2-oxopentanoate + AH2 + NH4(+)
Rhea reactions: D-arginine + A + H2O = 5-guanidino-2-oxopentanoate + AH2 + NH4(+) (RHEA:43572)
Cofactors recorded on its proteins: FAD (1)

Swiss-Prot proteins (1 in 1 organisms):
- Pseudomonas aeruginosa (strain ATCC 15692 / DSM 22644 / CIP 104116 / JCM 14847 / LMG 12228 / 1C / PRS 101 / PAO1): dauA (Q9HXE3)

This is EC 1.4.99.6, D-arginine dehydrogenase.
Other names: D-amino-acid dehydrogenase
Class: Oxidoreductases (EC 1.-.-.-) > Acting on the CH-NH2 group of donors (EC 1.4.-.-) > With other acceptors (EC 1.4.99.-)
Comments:
- The enzyme, which has been isolated from the bacterium Pseudomonas aeruginosa PAO1, forms with EC 1.4.1.25 a two-enzyme complex involved in the racemization of D- and L-arginine.
- The enzyme has a broad substrate range and can act on most D-amino acids with the exception of D-glutamate and D-aspartate.
- However, activity is maximal with D-arginine and D-lysine.
- Not active on glycine.
- Formerly EC 1.4.99.1.
